Pathway figure: Protein phosphatase 2A in kidney disease (Review)
Paper: Role of protein phosphatase 2A in kidney disease (Review). Lishi Shao, et al. Exp Ther Med. 2021 Nov;22(5):1236. PMC8438693, F3
Candidate Homo sapiens genes, from OCR of the figure and alias matching: FADD, TRADD, TRAF2

Caption: PP2A mediates activation of the inflammatory NF-κB signaling pathway. Summary of key inflammatory targets for PP2A. PP2A is involved in numerous NF-κB-regulating signaling pathways including TRAF2, NIK, IKK, TAK1, MAPKs (ERK, p38 and JNK) and Akt pathways. PP2A, Protein phosphatase 2A; TRAF2, TNF receptor-associated factor 2; IKK, IκB kinase; TAK1, TGF-β-activated kinase 1; FADD, Fas-associated protein with death domain; TNFR, tumor necrosis factor receptor; TRADD, TNFRSF1A Associated Via Death Domain; NIK, NF-κB-inducing kinase; RIP, receptor-interacting protein.
